# hsa-miR-1304-3p

Organism: Homo sapiens
Source: DIANA-TarBase

Experimentally supported targets (15):
- ADD1 (adducin 1)
- BHLHE40 (basic helix-loop-helix family member e40)
- CLEC2D (C-type lectin domain family 2 member D)
- EIF3L (eukaryotic translation initiation factor 3 subunit L)
- FBXO38 (F-box protein 38)
- FOXA2 (forkhead box A2)
- HDAC9 (histone deacetylase 9)
- IPO8 (importin 8)
- KIAA0232 (KIAA0232)
- LTN1 (listerin E3 ubiquitin protein ligase 1)
- NAMPT (nicotinamide phosphoribosyltransferase)
- RAC1 (Rac family small GTPase 1)
- SEPTIN9 (septin 9)
- UHMK1 (U2AF homology motif kinase 1)
- USP24 (ubiquitin specific peptidase 24)
